A compound

Properties:
  Formula: C26H31NO
  Exact mass: 373.2406
  Mol weight: 373.5304

Name of this compound: Androsta-5,16-dieno[17,16-b]quinolin-3beta-ol
KEGG compound C15370
Also called: 16,17-(3',2'-Quinolino)androst-5-en-3beta-ol

Cross-references:
  PubChem: 17396367
  ChEBI: 79872
  NIKKAJI: J2.794.230J
